UDP-2,3-diacetamido-2,3-dideoxy-alpha-D-mannuronate (cpd20992) in ModelSEED biochemistry

formula C19H25N4O18P2, charge -3, mass 662.0; SMILES CC(=O)N[C@@H]1[C@@H](OP(=O)([O-])OP(=O)([O-])OC[C@H]2O[C@@H](n3ccc(=O)[nH]c3=O)[C@H](O)[C@@H]2O)O[C@H](C(=O)[O-])[C@@H](O)[C@@H]1NC(C)=O; InChIKey GZLIMKLKXDFTJR-ZVWGYSLJSA-K

Synonyms: UDP-2,3-diacetamido-2,3-dideoxy-alpha-D-mannuronic acid; UDP-ManpNAc(3NAc)A; UDP-ManNAc(3NAc)A; UDP-alpha-D-ManNAc3NAcA

KEGG C19745; MetaCyc CPD-10314; ChEBI 58746

Formed in:
- UDP-2,3-diacetamido-2,3-dideoxy-alpha-D-glucuronate <=> UDP-2,3-diacetamido-2,3-dideoxy-alpha-D-mannuronate (rxn16442, EC 5.1.3.23)
- H2O [inside] + ATP [inside] + UDP-2,3-diacetamido-2,3-dideoxy-alpha-D-mannuronate [outside] => ADP [inside] + Phosphate [inside] + H+ [inside] + UDP-2,3-diacetamido-2,3-dideoxy-alpha-D-mannuronate [inside] (rxn18490, EC 3.6.3.18)
- UDP-2,3-diacetamido-2,3-dideoxy-alpha-D-mannuronate [outside] <=> UDP-2,3-diacetamido-2,3-dideoxy-alpha-D-mannuronate [inside] (rxn29384)
- H+ [outside] + UDP-2,3-diacetamido-2,3-dideoxy-alpha-D-mannuronate [outside] <=> H+ [inside] + UDP-2,3-diacetamido-2,3-dideoxy-alpha-D-mannuronate [inside] (rxn29557)
- H2O + UDP-2-acetamido-3-acetamidino-2,3-dideoxy-alpha-D-mannuronate => NH3 + UDP-2,3-diacetamido-2,3-dideoxy-alpha-D-mannuronate (rxn42313, EC 3.5.3.-)